Ortholog: alpha-glucoside transport system substrate-binding protein
KEGG ortholog K10232
Symbol: aglE, ggtB

Pathways:
- ABC transporters (map02010)

Functional classification:
- KEGG Orthology (KO) > Brite Hierarchies > Protein families: signaling and cellular processes > Transporters
- Transporters > ABC transporters, prokaryotic type > Saccharide, polyol, and lipid transporters > Alpha-glucoside transporter

Genes in model organisms:
- Synechocystis sp. PCC 6803: slr0529

Cross-references:
- COG: COG1653
- TC: 3.A.1.1.8 3.A.1.1.32

References:
- Schneider E. ABC transporters catalyzing carbohydrate uptake. Res Microbiol 152:303-10 (2001) doi:10.1016/S0923-2508(01)01201-3
- Willis LB and Walker GC. A novel Sinorhizobium meliloti operon encodes an alpha-glucosidase and a periplasmic-binding-protein-dependent transport system for alpha-glucosides. J Bacteriol 181:4176-84 (1999) doi:10.1128/JB.181.14.4176-4184.1999
- Mikkat S and Hagemann M. Molecular analysis of the ggtBCD gene cluster of Synechocystis sp. strain PCC6803 encoding subunits of an ABC transporter for osmoprotective compounds. Arch Microbiol 174:273-82 (2000) doi:10.1007/s002030000201
